3-cyano-N-(1,3-diphenyl-1H-pyrazol-5-yl)benzamide
Mus musculus, Comparative Toxicogenomics Database, MeSH C494553

3-cyano-N-(1,3-diphenyl-1H-pyrazol-5-yl)benzamide results in increased phosphorylation of protein:
- Akt1, Mapk1, Mapk3 (PMID 27543109)

Interactions in context:
- [3-cyano-N-(1,3-diphenyl-1H-pyrazol-5-yl)benzamide co-treated with Glutamic Acid] results in increased phosphorylation of AKT1 protein (PMID 27543109)
- 6-methyl-2-(phenylethynyl)pyridine inhibits the reaction [[3-cyano-N-(1,3-diphenyl-1H-pyrazol-5-yl)benzamide co-treated with Glutamic Acid] results in increased phosphorylation of AKT1 protein] (PMID 27543109)
- AM 251 inhibits the reaction [[3-cyano-N-(1,3-diphenyl-1H-pyrazol-5-yl)benzamide co-treated with Glutamic Acid] results in increased phosphorylation of AKT1 protein] (PMID 27543109)
- CNR1 protein affects the reaction [3-cyano-N-(1,3-diphenyl-1H-pyrazol-5-yl)benzamide results in increased phosphorylation of AKT1 protein] (PMID 27543109)
- GRM5 protein affects the reaction [[3-cyano-N-(1,3-diphenyl-1H-pyrazol-5-yl)benzamide co-treated with Glutamic Acid] results in increased phosphorylation of AKT1 protein] (PMID 27543109)
- GRM5 protein affects the reaction [3-cyano-N-(1,3-diphenyl-1H-pyrazol-5-yl)benzamide results in increased phosphorylation of AKT1 protein] (PMID 27543109)
- CNR1 protein affects the reaction [3-cyano-N-(1,3-diphenyl-1H-pyrazol-5-yl)benzamide results in increased phosphorylation of MAPK1 protein] (PMID 27543109)
- CNR1 protein affects the reaction [3-cyano-N-(1,3-diphenyl-1H-pyrazol-5-yl)benzamide results in increased phosphorylation of MAPK3 protein] (PMID 27543109)
- CNR1 protein affects the susceptibility to 3-cyano-N-(1,3-diphenyl-1H-pyrazol-5-yl)benzamide (PMID 27543109)
- GRM5 protein affects the reaction [[3-cyano-N-(1,3-diphenyl-1H-pyrazol-5-yl)benzamide co-treated with Glutamic Acid] results in increased phosphorylation of MAPK1 protein] (PMID 27543109)
- GRM5 protein affects the reaction [[3-cyano-N-(1,3-diphenyl-1H-pyrazol-5-yl)benzamide co-treated with Glutamic Acid] results in increased phosphorylation of MAPK3 protein] (PMID 27543109)
- GRM5 protein affects the reaction [3-cyano-N-(1,3-diphenyl-1H-pyrazol-5-yl)benzamide results in increased phosphorylation of MAPK1 protein] (PMID 27543109)
- GRM5 protein affects the reaction [3-cyano-N-(1,3-diphenyl-1H-pyrazol-5-yl)benzamide results in increased phosphorylation of MAPK3 protein] (PMID 27543109)
- GRM5 protein affects the susceptibility to 3-cyano-N-(1,3-diphenyl-1H-pyrazol-5-yl)benzamide (PMID 27543109)
- [3-cyano-N-(1,3-diphenyl-1H-pyrazol-5-yl)benzamide co-treated with Glutamic Acid] results in increased phosphorylation of MAPK1 protein (PMID 27543109)
- 6-methyl-2-(phenylethynyl)pyridine inhibits the reaction [[3-cyano-N-(1,3-diphenyl-1H-pyrazol-5-yl)benzamide co-treated with Glutamic Acid] results in increased phosphorylation of MAPK1 protein] (PMID 27543109)
- AM 251 inhibits the reaction [[3-cyano-N-(1,3-diphenyl-1H-pyrazol-5-yl)benzamide co-treated with Glutamic Acid] results in increased phosphorylation of MAPK1 protein] (PMID 27543109)
- [3-cyano-N-(1,3-diphenyl-1H-pyrazol-5-yl)benzamide co-treated with Glutamic Acid] results in increased phosphorylation of MAPK3 protein (PMID 27543109)
- 6-methyl-2-(phenylethynyl)pyridine inhibits the reaction [[3-cyano-N-(1,3-diphenyl-1H-pyrazol-5-yl)benzamide co-treated with Glutamic Acid] results in increased phosphorylation of MAPK3 protein] (PMID 27543109)
- AM 251 inhibits the reaction [[3-cyano-N-(1,3-diphenyl-1H-pyrazol-5-yl)benzamide co-treated with Glutamic Acid] results in increased phosphorylation of MAPK3 protein] (PMID 27543109)
- PIK3CG protein affects the susceptibility to 3-cyano-N-(1,3-diphenyl-1H-pyrazol-5-yl)benzamide (PMID 27543109)

Effects on cell and tissue processes:
- 2-(2-amino-3-methoxyphenyl)-4H-1-benzopyran-4-one inhibits the reaction [3-cyano-N-(1,3-diphenyl-1H-pyrazol-5-yl)benzamide inhibits the reaction [Glutamic Acid results in increased cell death]], in Embryo, Mammalian, Corpus Striatum, Neurons, Cells, Cultured (PMID 27543109)
- 2-(4-morpholinyl)-8-phenyl-4H-1-benzopyran-4-one inhibits the reaction [3-cyano-N-(1,3-diphenyl-1H-pyrazol-5-yl)benzamide inhibits the reaction [Glutamic Acid results in increased cell death]], in Embryo, Mammalian, Corpus Striatum, Neurons, Cells, Cultured (PMID 27543109)
- 3-cyano-N-(1,3-diphenyl-1H-pyrazol-5-yl)benzamide inhibits the reaction [Glutamic Acid results in increased cell death], in Embryo, Mammalian, Corpus Striatum, Neurons, Cells, Cultured (PMID 27543109)
- 6-methyl-2-(phenylethynyl)pyridine inhibits the reaction [3-cyano-N-(1,3-diphenyl-1H-pyrazol-5-yl)benzamide inhibits the reaction [Glutamic Acid results in increased cell death]], in Embryo, Mammalian, Corpus Striatum, Neurons, Cells, Cultured (PMID 27543109)
- AM 251 inhibits the reaction [3-cyano-N-(1,3-diphenyl-1H-pyrazol-5-yl)benzamide inhibits the reaction [Glutamic Acid results in increased cell death]], in Embryo, Mammalian, Corpus Striatum, Neurons, Cells, Cultured (PMID 27543109)
- CNR1 protein affects the reaction [3-cyano-N-(1,3-diphenyl-1H-pyrazol-5-yl)benzamide inhibits the reaction [Glutamic Acid results in increased cell death]], in Embryo, Mammalian, Corpus Striatum, Neurons, Cells, Cultured (PMID 27543109)
- [CNR1 protein affects the susceptibility to 3-cyano-N-(1,3-diphenyl-1H-pyrazol-5-yl)benzamide] which affects cell death, in Embryo, Mammalian, Corpus Striatum, Neurons, Cells, Cultured (PMID 27543109)
- GRM5 protein affects the reaction [3-cyano-N-(1,3-diphenyl-1H-pyrazol-5-yl)benzamide inhibits the reaction [Glutamic Acid results in increased cell death]], in Embryo, Mammalian, Corpus Striatum, Neurons, Cells, Cultured (PMID 27543109)
- [GRM5 protein affects the susceptibility to 3-cyano-N-(1,3-diphenyl-1H-pyrazol-5-yl)benzamide] which affects cell death, in Embryo, Mammalian, Corpus Striatum, Neurons, Cells, Cultured (PMID 27543109)
- PIK3CG protein affects the reaction [3-cyano-N-(1,3-diphenyl-1H-pyrazol-5-yl)benzamide inhibits the reaction [Glutamic Acid results in increased cell death]], in Embryo, Mammalian, Corpus Striatum, Neurons, Cells, Cultured (PMID 27543109)
- [PIK3CG protein affects the susceptibility to 3-cyano-N-(1,3-diphenyl-1H-pyrazol-5-yl)benzamide] which affects cell death, in Embryo, Mammalian, Corpus Striatum, Neurons, Cells, Cultured (PMID 27543109)
- 3-cyano-N-(1,3-diphenyl-1H-pyrazol-5-yl)benzamide inhibits the reaction [Glutamic Acid results in decreased postsynaptic density protein 95 clustering], in Embryo, Mammalian, Corpus Striatum, Neurons, Cells, Cultured (PMID 27543109)
- [6-methyl-2-(phenylethynyl)pyridine co-treated with JZL 184] inhibits the reaction [3-cyano-N-(1,3-diphenyl-1H-pyrazol-5-yl)benzamide inhibits the reaction [Glutamic Acid results in decreased postsynaptic density protein 95 clustering]], in Embryo, Mammalian, Corpus Striatum, Neurons, Cells, Cultured (PMID 27543109)
- 6-methyl-2-(phenylethynyl)pyridine inhibits the reaction [3-cyano-N-(1,3-diphenyl-1H-pyrazol-5-yl)benzamide inhibits the reaction [Glutamic Acid results in decreased postsynaptic density protein 95 clustering]], in Embryo, Mammalian, Corpus Striatum, Neurons, Cells, Cultured (PMID 27543109)
- [AM 251 co-treated with JZL 184] inhibits the reaction [3-cyano-N-(1,3-diphenyl-1H-pyrazol-5-yl)benzamide inhibits the reaction [Glutamic Acid results in decreased postsynaptic density protein 95 clustering]], in Embryo, Mammalian, Corpus Striatum, Neurons, Cells, Cultured (PMID 27543109)
- AM 251 inhibits the reaction [3-cyano-N-(1,3-diphenyl-1H-pyrazol-5-yl)benzamide inhibits the reaction [Glutamic Acid results in decreased postsynaptic density protein 95 clustering]], in Embryo, Mammalian, Corpus Striatum, Neurons, Cells, Cultured (PMID 27543109)
- [3-cyano-N-(1,3-diphenyl-1H-pyrazol-5-yl)benzamide co-treated with 6-methyl-2-(phenylethynyl)pyridine co-treated with Glutamic Acid] results in decreased protein localization to presynaptic membrane, in Embryo, Mammalian, Corpus Striatum, Neurons, Cells, Cultured (PMID 27543109)
- [3-cyano-N-(1,3-diphenyl-1H-pyrazol-5-yl)benzamide co-treated with AM 251 co-treated with Glutamic Acid] results in decreased protein localization to presynaptic membrane, in Embryo, Mammalian, Corpus Striatum, Neurons, Cells, Cultured (PMID 27543109)
- [3-cyano-N-(1,3-diphenyl-1H-pyrazol-5-yl)benzamide co-treated with Glutamic Acid] results in decreased protein localization to presynaptic membrane, in Embryo, Mammalian, Corpus Striatum, Neurons, Cells, Cultured (PMID 27543109)
